Organism: Homo sapiens
Category: Metabolite Pathway / Drug Action

## Proteins
Nuclear factor NF-kappa-B p105 subunit (NFKB1, P19838); Inositol 1,4,5-trisphosphate receptor type 1 (ITPR1, Q14643); Protein kinase C alpha type (PRKCA, P17252); Voltage-dependent P/Q-type calcium channel subunit alpha-1A (CACNA1A, O00555); Voltage-dependent L-type calcium channel subunit beta-1 (CACNB1, Q02641); Voltage-dependent calcium channel subunit alpha-2/delta-2 (CACNA2D2, Q9NY47); Histamine H1 receptor (HRH1, P35367); Phospholipase

## Genes in the diagram
PRKCB, GNAQ, PLCB1

## Compounds and other labels in the diagram
Antigen; Calcium; diacylglycerol; Histamine; Inhibition; Inositol 1,4,5-trisphosphate; Phosphatidylinositol 4,5-bisphosphate; Protein

## Summary
Dimetotiazine is an H1-antihistamine. H1-antihistamines interfere with the agonist action of histamine at the H1 receptor and are administered to attenuate inflammatory process in order to treat conditions such as allergic rhinitis, allergic conjunctivitis, and urticaria. H1-antihistamines act on H1 receptors in T-cells to inhibit the immune response, in blood vessels to constrict dilated blood vessels, and in smooth muscles of lungs and intestines to relax those muscles. H1-antihistamines interfere with the agonist action of histamine at the H1 receptor and are administered to attenuate inflammatory process in order to treat conditions such as allergic rhinitis, allergic conjunctivitis, and urticaria. Reducing the activity of the NF-κB immune response transcription factor through the phospholipase C and the phosphatidylinositol (PIP2) signalling pathways also decreases antigen presentation and the expression of pro-inflammatory cytokines, cell adhesion molecules, and chemotactic factors. Furthermore, lowering calcium ion concentration leads to increased mast cell stability which reduces further histamine release. First-generation antihistamines readily cross the blood-brain barrier and cause sedation and other adverse central nervous system (CNS) effects (e.g. nervousness and insomnia). Second-generation antihistamines are more selective for H1-receptors of the peripheral nervous system (PNS) and do not cross the blood-brain barrier. Consequently, these newer drugs elicit fewer adverse drug reactions.

## References
PMID 22035879, PMID 7913608, PMID 2174351, PMID 31869110, PMID 11118617, PMID 10760467, PMID 9628581, PMID 7945203, PMID 7852357, PMID 7500840, PMID 11176968, PMID 10049321, PMID 8898206, PMID 1385409, PMID 1309651, PMID 7916667, PMID 9880589, PMID 10766861, PMID 10762351

Pathway: Dimetotiazine H1-Antihistamine Immune Response Action Pathway (SMP0175137, PW176824)